Transport Inner Membrane in Escherichia coli B str. REL606
Subsystem of iECB_1328, a genome-scale metabolic model of Escherichia coli B str. REL606. It holds 6 reactions and 3 genes.

1. 4 hydroxyphenylacetate transport in via proton symport periplasm
   4-Hydroxyphenylacetate [periplasm] + H+ [periplasm] → 4-Hydroxyphenylacetate [cytosol] + H+ [cytosol]
   Genes: hpaX [ECB_04224]

2. Tartrate facilitated transport periplasm
   L-tartrate [periplasm] ⇌ L-tartrate [cytosol]

3. Aminoimidazole riboside facilitated transport periplasm
   Aminoimidazole-riboside [periplasm] ⇌ Aminoimidazole-riboside [cytosol]

4. L cystine uptake via ABC system periplasm, EC 3.6.3.21
   ATP [cytosol] + L Cystine [periplasm] + H2O [cytosol] → ADP [cytosol] + L Cystine [cytosol] + H+ [cytosol] + Phosphate [cytosol]

5. Oxaloacetate transport via proton symport 2 H  periplasm
   2 H+ [periplasm] + Oxaloacetate [periplasm] → 2 H+ [cytosol] + Oxaloacetate [cytosol]
   Genes: dctA [ECB_03376]

6. L-fucose transport via proton symport (periplasm)
   L-Fucose [periplasm] + H+ [periplasm] ⇌ L-Fucose [cytosol] + H+ [cytosol]
   Genes: fucP